microRNA: hsa-miR-6716-5p
Species: Homo sapiens
Database: miRTarBase
Content: experimentally tested microRNA to target interactions; genes are those of the organism named

Weak evidence from HITS-CLIP, PMID 19536157 (25):
- ANGPT4 (angiopoietin 4)
- ARPC4 (actin related protein 2/3 complex subunit 4)
- C5orf22 (chromosome 5 open reading frame 22)
- CBX5 (chromobox 5)
- CD44 (CD44 molecule (IN blood group))
- CT62 (cancer/testis associated 62)
- DCTN6 (dynactin subunit 6)
- GLIPR1L2 (GLIPR1 like 2)
- KCNK1 (potassium two pore domain channel subfamily K member 1)
- KLHL30 (kelch like family member 30)
- LINC03040 (long independently transcribed non-coding RNA 3040)
- MRPL41 (mitochondrial ribosomal protein L41)
- MTMR14 (myotubularin related protein 14)
- PHKG2 (phosphorylase kinase catalytic subunit gamma 2)
- PLXNA2 (plexin A2)
- POLQ (DNA polymerase theta)
- QTMAN (queuosine-tRNA mannosyltransferase)
- SEMA4F (ssemaphorin 4F)
- SLC25A33 (solute carrier family 25 member 33)
- SLC35E2B (solute carrier family 35 member E2B)
- SV2B (synaptic vesicle glycoprotein 2B)
- SYNDIG1L (synapse differentiation inducing 1 like)
- TMEM120B (transmembrane protein 120B)
- ZBTB37 (zinc finger and BTB domain containing 37)
- ZNF417 (zinc finger protein 417)

Weak evidence from HITS-CLIP, PMID 23313552 (1):
PLAGL2

Weak evidence from HITS-CLIP, PMID 23824327 (4):
IL36B, LRRC15, TMEM50A, PPP1R16B

Weak evidence from HITS-CLIP, PMID 27418678 (1):
NMNAT2

Weak evidence from PAR-CLIP, PMID 20371350 (3):
- TAF8 (TATA-box binding protein associated factor 8)
- YKT6 (YKT6 vesicular SNARE protein)
- ISLR2 (immunoglobulin superfamily containing leucine rich repeat 2)

Weak evidence from PAR-CLIP, PMID 21572407 (5):
- MCC (MCC regulator of Wnt signaling pathway)
- HEYL (hes related family bHLH transcription factor with YRPW motif like)
- RAB10 (RAB10, member RAS oncogene family)
- PRR3 (proline rich 3)
- E2F8 (E2F transcription factor 8)

Weak evidence from PAR-CLIP, PMID 22012620 (5):
CPT1A, FGF5, RPS27A, TAFA3, TGIF1

Weak evidence from PAR-CLIP, PMID 22100165 (1):
- FGD4 (FYVE, RhoGEF and PH domain containing 4)

Weak evidence from PAR-CLIP, PMID 23446348 (5):
CECR2, IRAK4, NUP50, SP110, TMEM145

Weak evidence from PAR-CLIP, PMID 23592263 (25):
- AMER1 (APC membrane recruitment protein 1)
- AMOTL2 (angiomotin like 2)
- ATXN7L3 (ataxin 7 like 3)
- CASP2 (caspase 2)
- DDX19B (DEAD-box helicase 19B)
- DTHD1 (death domain containing 1)
- FBXO21 (F-box protein 21)
- FIZ1 (FLT3 interacting zinc finger 1)
- HSP90AB1 (heat shock protein 90 alpha family class B member 1)
- KMT5A (lysine methyltransferase 5A)
- MRPS27 (mitochondrial ribosomal protein S27)
- NAA25 (N-alpha-acetyltransferase 25, NatB auxiliary subunit)
- PEDS1 (plasmanylethanolamine desaturase 1)
- PEDS1-UBE2V1 (PEDS1-UBE2V1 readthrough)
- QRFPR (pyroglutamylated RFamide peptide receptor)
- RNF111 (ring finger protein 111)
- SGPL1 (sphingosine-1-phosphate lyase 1)
- TMEM37 (transmembrane protein 37)
- TPP1 (tripeptidyl peptidase 1)
- UBE2V1 (ubiquitin conjugating enzyme E2 V1)
- UBTF (upstream binding transcription factor)
- UHMK1 (U2AF homology motif kinase 1)
- USP6NL (USP6 N-terminal like)
- VPS72 (vacuolar protein sorting 72 homolog)
- WBP2 (WW domain binding protein 2)

Weak evidence from PAR-CLIP, PMID 24398324 (1):
- KRAS (KRas proto-oncogene, GTPase)

Weak evidence from PAR-CLIP, PMID 26701625 (14):
- MEPCE (methylphosphate capping enzyme)
- ZBTB20 (zinc finger and BTB domain containing 20)
- NCEH1 (neutral cholesterol ester hydrolase 1)
- ALDH9A1 (aldehyde dehydrogenase 9 family member A1)
- UBC (ubiquitin C)
- LGALS3BP (galectin 3 binding protein)
- STK35 (serine/threonine kinase 35)
- AKT1S1 (AKT1 substrate 1)
- TAGLN2 (transgelin 2)
- CNTLN (centlein)
- ASB6 (ankyrin repeat and SOCS box containing 6)
- CFL1 (cofilin 1)
- MYH14 (myosin heavy chain 14)
- KMT2A (lysine methyltransferase 2A)

Weak evidence from PAR-CLIP, PMID 27292025 (6):
- FOXA2 (forkhead box A2)
- CAPZA1 (capping actin protein of muscle Z-line subunit alpha 1)
- LDLR (low density lipoprotein receptor)
- NEURL4 (neuralized E3 ubiquitin protein ligase 4)
- RUBCNL (rubicon like autophagy enhancer)
- CLDN12 (claudin 12)
